5-methoxycarbonylmethyl-2-thiouridine-tRNA biosynthesis in Drosophila simulans (Fruit fly)

Class: tRNA modification

Member: Cytoplasmic tRNA 2-thiolation protein 2, gene GD21754, UniProt B4Q9Z1
  Location: Cytoplasm
  Function: Plays a central role in 2-thiolation of mcm(5)S(2)U at tRNA wobble positions of tRNA(Lys), tRNA(Glu) and tRNA(Gln). May act by forming a heterodimer with NCS6/CTU1 that ligates sulfur from thiocarboxylated URM1 onto the uridine of tRNAs at wobble position.
  Evidence for the pathway: by sequence model
Member: Ubiquitin-related modifier 1 homolog, gene Urm1, UniProt B4QKW3
  Location: Cytoplasm
  Function: Acts as a sulfur carrier required for 2-thiolation of mcm(5)S(2)U at tRNA wobble positions of cytosolic tRNA(Lys), tRNA(Glu) and tRNA(Gln). Serves as sulfur donor in tRNA 2-thiolation reaction by being thiocarboxylated (-COSH) at its C-terminus by MOCS3. The sulfur is then transferred to tRNA to form 2-thiolation of mcm(5)S(2)U. Also acts as a ubiquitin-like protein (UBL) that is covalently conjugated via an isopeptide bond to lysine residues of target proteins such as Prx2/Jafrac1, Ciao1, Eip71CD and GILT1. The thiocarboxylated form serves as substrate for conjugation and oxidative stress specifically induces the formation of UBL-protein conjugates.
  Evidence for the pathway: by sequence model
